Pathway figure: DNA Repair Deficiency and Neurological Disease
Paper: DNA Repair Deficiency and Neurological Disease. Peter J. McKinnon. Nat Rev Neurosci. ;10(2):100-112. PMC3064843, Figure 5
Candidate Homo sapiens genes, from OCR of the figure and alias matching: XPC, XPA, LIG3, LIG1

Caption: Defects in nucleotide excision repair (NER) lead to at least three human syndromes characterized by neurodegeneration and DNA repair; xeroderma pigmentosum, Cockayne syndrome and Trichothiodystrophy (also see ). NER can involve transcription-coupled repair (TCR), which occurs when the transcription complex encounters a damaged template and the more general repair pathway, global genomic repair (GGR), which repairs lesions present in non-transcribed DNA. The difference between these pathways is at the step of damage detection. The sequence of events in NER involves DNA damage recognition followed by an incision, damage removal and repair synthesis. DNA damage recognition in TCR involves initiation by CSB after the RNA Polymerase II complex encounters damage. In GGR damage is recognized by XPE or XPC. Pre-incision events involve XPA/RPA. The TFIIH complex, including the XPB and XPD helicases, unwinds the DNA helix resulting in an open conformation. XPG is then recruited to the complex and binds to TFIIH and RPA. The Cockayne syndrome proteins, CSA and CSB, are also involved in TCR and may function in shifting TFIIH from a transcription to repair complex. Dual incision involves XPG performing the initial cleavage 3′ to the site of DNA damage, followed by 5′ cleavage through the action or the XPF nuclease. Repair synthesis is performed by DNA Polymerase δ or ε with PCNA, and ligation to seal the gap involves DNA ligase I. Three main classes of diseases resulting from disruption of NER are listed, and pathway components that are disrupted in the respective diseases are represented in corresponding colors.
